Doxorubicin (part 1 of 15)
Rattus norvegicus, Comparative Toxicogenomics Database, MeSH D004317

Doxorubicin results in decreased expression of mRNA:
- Acox2, Acsl1, Aifm2, Ak1, Alas1, Alas2, Bcat2, Cd74, Ckb, Cngb1, Cox6a1, Cox8a, Cpt2, Ctsd, Cyp11a1, Dgat1, Dlat, Dmac2l, Eci1, Eno3, Etfdh, Fxyd1, Gnai2, Gpd2, Hbb-b1, Hmgcl, Hspe1, Isoc2b, Kcnh2, Kcnj11, Mfn2, Mrpl38, Mrpl40, Mt1a, Mtch2, Myh6, Ndufs8, Pdhb, Pgam2, Pla2g5, Pllp, RT1-N2, Ryr2, Scn5a, Slc11a2, Slc12a3, Slc22a1, Slc25a20, Slc27a1, Slc2a4, Supv3l1, Tfrc, Tufm, Txn2, Ucp2, Ucp3 (PMID 19915844)
- Acaa1a, Acaa1b, Acsm5, Aifm3, Baat, Cebpd, Cish, Creb3l3, Cyp1a1, Diras3, Dusp15, Ehhadh, Fetub, Garnl3, Gatm, Gng7, Hrg, Krt19, Lrtm2, Mypn, Ntrk2, Or8g37c, Ptgds, S1pr3, Scd, Scd2, Scd4, Serpinb12, Srebf1, Styxl1, Thrsp, Uchl1, Wnt9b (PMID 32289291)
- Atf3, Calr, Creb3l1, Cth, Ddit3, Ddx11, Derl1, Derl2, Dnajb11, Dnajb5, Dnajb9, Dnajc3, Edem1, Herpud1, Hspa4l, Hspa5, Hspb7, Hyou1, Pdia6, Ssr1 (PMID 30261314)
- Bard1, Ccr3, Cd40, Dclre1a, Exo1, Fancd2, Lig1, Mif, Pcna, Pms1, Pttg1, Rad18, Rad21, Rad51, Rad51b, Topbp1, Xrcc6 (PMID 27181935)
- Acaa2, Acox1, Crebbp, Ep300, Hdac5, Hdac6, Hdac7, Mat2a, mt-Nd1, mt-Nd6, Tafazzin, Tfam, Uqcrc1, Uqcrfs1 (PMID 28865727)
- Akt1, Eif2ak3, Hif1a, Ikbkb, Itpr1, Map1lc3a, Map1lc3b, Mapk3, Mbtps1, Txnip (PMID 39218162)
- Acadl, Acadm, Cd36, Cpt1a, Sirt6 (PMID 38395252)
- Atg5, Becn1, Dazl, Mir150, Mir181b2 (PMID 34933056)
- Atp6v1d, Atp6v1h, Ctsb, Mcoln1 (PMID 38964637)
- Ccn2, Ctnnd1, Igf1r, Mir143 (PMID 37597758)
- Dusp1, Ugt1a1, Ugt2b1 (PMID 26335259)
- Gclc, Gclm, Timp1 (PMID 30588110)
- Hand2, Mef2c, Nkx2-5 (PMID 11073966)
- Klf4, Myocd, Notch1 (PMID 31307187)
- Adrb1, Gnas (PMID 15353854)
- Ankrd1, Ttn (PMID 22532871)
- Cat, Gpx1 (PMID 11014987)
- Dnmt1, Polg (PMID 30557669)
- Fabp3, Slc22a5 (PMID 20470772)
- Foxo3, Gsta5 (PMID 35987278)
- Hsd17b3, Star (PMID 24593989)
- Klhl29, Nmnat2 (PMID 28962528)
- Mmp2, Mmp9 (PMID 19357873)
- Neat1, Xpo1 (PMID 31570982)
- Nppa, Nppb (PMID 19796650)
- Pfkm, Slc25a4 (PMID 9038198)
- Ppargc1a, Prkaa2 (PMID 26721193)
- Prkn, Yap1 (PMID 32434049)
- Slc5a3, Slc6a6 (PMID 17105721)
- Tnni3, Tnnt2 (PMID 19801490)
- Agtr2 (PMID 15331931)
- Atg7 (PMID 39631538)
- Atp2a2 (PMID 10625299)
- Bcl2 (PMID 12505058)
- Bcl2l1 (PMID 18400355)
- Chek2 (PMID 19801496)
- Ckm (PMID 9689591)
- mt-Co1 (PMID 19217856)
- Cyp19a1 (PMID 32810592)
- Fgf7 (PMID 12632370)
- Fth1 (PMID 38573338)
- Gpx4 (PMID 37030624)
- Gsr (PMID 17005195)
- Hmox1 (PMID 18845130)
- Kl (PMID 20606417)
- Nfe2l2 (PMID 25268985)
- Nol3 (PMID 19139834)
- Nphs2 (PMID 21354902)
- Nqo1 (PMID 22666520)
- Ppara (PMID 17671096)
- Prdx1 (PMID 34713381)
- Sirt4 (PMID 35134463)
- Sod1 (PMID 30928397)
- Sod2 (PMID 10912462)
- Tnf (PMID 15135663)
- Tp53 (PMID 27255381)

Doxorubicin results in increased expression of mRNA:
- Acot5, Adora2a, Atf3, Atp12a, C1qa, C1qb, C1qc, C1r, C1s, C5ar1, Cfh, Clec4a3, Cp, Ctss, Dcn, Diaph3, Exoc7, Fabp4, Frzb, Gem, Gng2, Gpnmb, Ifi44l, Ifit1, Il6r, Lamc2, Lox, Mapk10, Mif, Mx1, Nr4a1, Nr4a2, Nr4a3, Oas1a, Pcsk9, Ptgs2, Rarres2, Rasd2, Sgk1, Socs3, Tnfrsf12a, Trpm3, Trpv1 (PMID 32289291)
- Abhd2, Adam8, Bcat1, Ccl7, Ccr1, Ch25h, Crem, Fcgr2b, Fhl1, Fosl1, Hamp, Hspa2, Klhl40, Lmcd1, Myc, Pla2g4a, Plau, Pvr, Reg3b, Rnd1, Serpine1, Spp1, Tgfb2, Tiam1, Tubb6, Uck2, Vcan (PMID 20211217)
- Ccl20, Cd14, Cited2, Ephx1, Gsta3, Gstt2, Hk2, Jph2, Klhl41, Lyve1, Maoa, Mgst1, Myl1, Nol3, Pfkp, Postn, Ppp1r12a, Ppp1r2, Ppp2ca, Scn1a, Sqstm1 (PMID 19915844)
- Atrx, Bbc3, Ccl12, Ccl3, Ccl4, Cdc25a, Cdkn1a, Cxcl10, Cxcr1, Cxcr4, Il10rb, Il1f10, Il1r1, Il1rap, Kng1, Nbn, Ppp1r15a, Tlr1, Tlr6, Tlr7 (PMID 27181935)
- Cyp1a1, Cyp1b1, Cyp2c11, Cyp2j3, Cyp4a1, Cyp4a3, Cyp4f1, Cyp4f4, Ephx2 (PMID 19796650)
- Ccnd1, Clu, Crebrf, Dnaja1, Hsph1, Lmna, Nfe2l2 (PMID 30261314)
- ABCB1, Gadd45a, Hmox1, Il1rn, Mdm2 (PMID 12187937)
- mt-Atp8, mt-Co1, mt-Cytb, mt-Nd1 (PMID 30557669)
- Casp1, Il18, Nlrp3, Pycard (PMID 35764897)
- Casp9, Foxo1, Lcn2, Top2b (PMID 35987278)
- Atg5, Keap1, Nfkb1 (PMID 38997059)
- Bak1, Cdkn2a, Pmaip1 (PMID 34713381)
- Bax, Casp3, Fas (PMID 12505058)
- Ccl2, Il10, Tnf (PMID 11124598)
- Cd2ap, Nphs1, Nphs2 (PMID 16636307)
- Hgf, Il6, Tff3 (PMID 24742701)
- Mmp2, Mmp9, Nox1 (PMID 16213474)
- Col1a1, Fn1 (PMID 30588110)
- Dnm1l, Mtor (PMID 34933056)
- Edn1, Nppa (PMID 16766856)
- Gabpb1, Hdac1 (PMID 28865727)
- Gsta1, Myh7 (PMID 22666520)
- Hpse, Xylt1 (PMID 18095597)
- Mapk7, Pdgfra (PMID 37597758)
- Mir23a, Mir34a (PMID 30831132)
- Smad2, Smad4 (PMID 21337027)
- Tab1, Tlr4 (PMID 37840533)
- Abcb1b (PMID 20961954)
- Acta2 (PMID 20493835)
- Adrb1 (PMID 30342983)
- AGTR1 (PMID 15331931)
- Bcl2l11 (PMID 32075913)
- Cat (PMID 10959798)
- Ccn2 (PMID 19558898)
- Ccng1 (PMID 27255381)
- Cybb (PMID 35137609)
- Egr1 (PMID 10625299)
- Faslg (PMID 15799720)
- Fbxo32 (PMID 18346979)
- Fth1 (PMID 18845130)
- Havcr1 (PMID 19225054)
- Il1b (PMID 15135663)
- Mapk8 (PMID 26335259)
- Mirlet7f2 (PMID 31570982)
- Myd88 (PMID 39029857)
- Ncf1 (PMID 24902966)
- Nos2 (PMID 20051877)
- Nox4 (PMID 18371937)
- Nppb (PMID 32185414)
- Olr1 (PMID 16055083)
- Otud7b (PMID 36639017)
- Pdk4 (PMID 38395252)
- Ppib (PMID 8318687)
- Rac1 (PMID 34047412)
- Rbm20 (PMID 28962528)
- Sfrp1 (PMID 30377735)
- Slc11a2 (PMID 24089420)
- TDRG1 (PMID 35524977)
- Tfrc (PMID 34648132)
- Tgfb1 (PMID 10430982)
- Timp1 (PMID 19357873)
- Tmprss2 (PMID 32808185)
- Tp53 (PMID 15667795)

Doxorubicin results in increased expression of protein:
- Bak1, Casp8, Casp9, Col1a1, Fadd, Mmp9 (PMID 27087047)
- Cyp1a1, Cyp1b1, Cyp2c11, Cyp2j3, Cyp4a1, Cyp4a3 (PMID 19796650)
- Atf4, Atf6, Eif2ak3, Eif2s1, Ern1 (PMID 35152301)
- Becn1, Cfl1, Pink1, Ppif, Prkn (PMID 26678157)
- Casp1, Hdac6, Nlrp3, Pycard (PMID 35764897)
- Ddit3, Hspa5, Trpc3, Trpc6 (PMID 28495616)
- Bach1, Cat, Fth1 (PMID 18845130)
- Bax, Bcl2, Casp3 (PMID 11291592)
- Cd2ap, Nphs1, Nphs2 (PMID 16636307)
- CST, Nfkb1, Tlr4 (PMID 31376360)
- Fabp3, Ifng, Pygb (PMID 32691977)
- Fn1, Tgfb1, Vim (PMID 10430982)
- Gja1, Mpo, Nes (PMID 29474904)
- Acsl4, Fundc1 (PMID 35093381)
- Acta2, Havcr1 (PMID 19225054)
- Akt1, Mb (PMID 34369273)
- Alb, Kng1 (PMID 18440303)
- Apob, Apoe (PMID 8255516)
- Atg5, Otud7b (PMID 36639017)
- Bad, Parp1 (PMID 12967636)
- Bid, Cdkn2a (PMID 24902966)
- Ccn2, Col4a1 (PMID 19558898)
- Cdkn1a, Taf1 (PMID 15124910)
- Cst3, Lcn2 (PMID 39029857)
- Cyba, Cybb (PMID 29087013)
- Cyld, Spata2 (PMID 36195186)
- Dnm1l, Fis1 (PMID 29966675)
- Erbb2, Hsp90aa1 (PMID 17308081)
- Fbxo32, Trim63 (PMID 23639627)
- Gfap, Nox1 (PMID 35843304)
- Hif1a, Il17a (PMID 34392583)
- Hmgb1, Keap1 (PMID 28082111)
- Hmox1, Il18 (PMID 34343525)
- Il1b, Rela (PMID 18791746)
- Il2, Tnni1 (PMID 33484087)
- Abcb1b (PMID 9815817)
- Agt (PMID 17061561)
- AGTR1 (PMID 15157388)
- Akr1b1 (PMID 37257577)
- Anxa5 (PMID 16651473)
- Apaf1 (PMID 22015447)
- Apoa1 (PMID 6416889)
- Avp (PMID 18516097)
- Bbc3 (PMID 18775851)
- Bcl2l11 (PMID 26318906)
- Bglap (PMID 32810592)
- Ccl2 (PMID 18806609)
- Ckb (PMID 15764680)
- Ckm (PMID 36270296)
- CKMB (PMID 26807765)
- Cycs (PMID 37739323)
- Des (PMID 11014987)
- Edn1 (PMID 11589785)
- Fas (PMID 10920071)
- Faslg (PMID 12107157)
- Faslg (PMID 15315341)
- Got1 (PMID 8612723)
- Grk2 (PMID 39914624)
- H2ax (PMID 17875725)
- Hpse (PMID 19429930)
- Hspa1a (PMID 16210442)
- Hspd1 (PMID 17347527)
- Igfbp2 (PMID 8792405)
- Ikbkb (PMID 26036690)
- Il6 (PMID 24742701)
- Malt1 (PMID 39089415)
- Mmp2 (PMID 20051877)
- Mtor (PMID 34933056)
- Napsa (PMID 12501893)
- Nfe2l2 (PMID 24211725)
- Slc9a1 (PMID 34813134)
- Nos2 (PMID 17223128)
- Nos3 (PMID 30142312)
- Nox4 (PMID 25268985)
- Nppb (PMID 14745153)
- Olr1 (PMID 16055083)
- Pparg (PMID 34605098)
- Ptgs2 (PMID 29315967)
- Ripk3 (PMID 34358621)
- Setd7 (PMID 31545955)
- Slc11a2 (PMID 24089420)
- Slc9a1 (PMID 34656704)
- Sod2 (PMID 14736733)
- Spp1 (PMID 11972865)
- Sqstm1 (PMID 32525084)
- Tfrc (PMID 34648132)
- Timp1 (PMID 19357873)
- Tnf (PMID 15231041)
- Tnfrsf1a (PMID 17651020)
- Tnfsf12 (PMID 34047412)
- Tnni3 (PMID 11518732)
- Tnnt2 (PMID 10561281)
- Tp53 (PMID 15983034)
- Txn1 (PMID 12221060)
- Vegfa (PMID 33704910)
- Ywhag (PMID 30636491)

Doxorubicin results in decreased expression of protein:
- Atp5f1a, Mfn1, Mfn2, Ndufb8, Opa1, Ppargc1a, Sirt3, Ucp2, Uqcrc2 (PMID 26678157)
- F2, Psap, Scgb1a1, Scgb2a1, Tff3, Umod, Yipf3 (PMID 18440303)
- Aqp3, Aqp4, Slc14a2 (PMID 9573539)
- Foxo3, Map3k7, Sod3 (PMID 34358621)
- Fshb, Il4, Lhb (PMID 24593989)
- Hmgb1, Ripk1, Sirt6 (PMID 34713381)
- Ambra1, Pink1 (PMID 39725191)
- Bcl2, Bcl2l1 (PMID 14736733)
- Bmi1, Rad51 (PMID 24902966)
- Cdk4, Rb1 (PMID 33484087)
- Cnr2, Pparg (PMID 30836069)
- mt-Co2, Cox5a (PMID 19217856)
- Hdac2, Kdm1a (PMID 31545955)
- Klhl29, Nmnat2 (PMID 28962528)
- Mmp2, Mmp9 (PMID 19357873)
- Nfe2l2, Nqo1 (PMID 25169008)
- Polrmt, Tfam (PMID 18845810)
- Ppara, Xpo1 (PMID 31570982)
- Prkn, Yap1 (PMID 32434049)
- Adh1c (PMID 39914624)
- Alb (PMID 16652224)
- Ankrd1 (PMID 22532871)
- Atp2a2 (PMID 17005195)
- Bdnf (PMID 35843304)
- Becn1 (PMID 25997894)
- Birc5 (PMID 34047412)
- Cat (PMID 19767888)
- Cdk1 (PMID 15124910)
- Cflar (PMID 15703961)
- Ckm (PMID 15764680)
- mt-Co1 (PMID 14736955)
- Ctnnb1 (PMID 30377735)
- Ep300 (PMID 11073966)
- Fth1 (PMID 36195186)
- Gata4 (PMID 15767673)
- Gclc (PMID 18371937)
- Gclm (PMID 38573338)
- Gja1 (PMID 24291741)
- Gpx1 (PMID 7805190)
- Gpx4 (PMID 35093381)
- Hmox1 (PMID 18845130)
- Il10 (PMID 25268985)
- Keap1 (PMID 24211725)
- Kl (PMID 20606417)
- Lamp2 (PMID 34296331)
- Mylk (PMID 12717111)
- Nphs2 (PMID 16636307)
- Nr1h4 (PMID 28082111)
- Pdcd1 (PMID 31830546)
- Pin1 (PMID 26318906)
- Rab10 (PMID 36309171)
- Sirt1 (PMID 29966675)
- Sirt4 (PMID 35134463)
- Sod1 (PMID 22015447)
- Sod2 (PMID 10912462)
- Sqstm1 (PMID 27666003)
- Stat3 (PMID 35438302)
- Timp1 (PMID 20051877)
- Tnf (PMID 15135663)
- Tnfrsf1b (PMID 17651020)
- Tnni3 (PMID 19801490)
- Tnnt2 (PMID 17924179)
- Vegfa (PMID 19293598)
- Xiap (PMID 17223244)

Doxorubicin results in increased oxidation of protein:
- Abcf1, Actb, Actg1, Anxa5, Aprt, Axin2, Brca2, C10h1orf35, Calr, Cby2, Cep63, Eno1, Fabp3, Fabp9, Filip1, Gfap, Ggnbp1, Gpsm1, Gsta2, Gsta3, Gstm1, Gsta5, Gstm2, Gstm3, Gstp1, Hmmr, Ilk, Itgb4, Kif5b, Klf10, Larp7, Lgals1, Limk1, Luzp1, Myh4, Odf2, Pdia3, Pebp1, Plvap, Ppia, Prdx2, Prdx6, Prkce, Prph, Ptgis, Rbp1, Slmap, Sugt1, Tf, Tpm1, Tpm2, Tpm3, Tpm4, Txn1, Usp7, Vim, Ywhae, Ywhaz, Zfand3, Zranb2 (PMID 28818578)
- Shc1 (PMID 26678157)

Doxorubicin affects the methylation of gene:
- Aacs, Abcc4, Aff1, Ano4, Apc2, Asb18, Aven, Cacna1c, Cacng2, Caln1, Camta1, Chat, Cmip, Cog1, Ddx3y, Dscaml1, Fggy, Il1rapl1, Inka2, Kif2b, Klhl29, Lrp5, Map2k6, Myo10, Nfix, Nmnat2, Nod1, Npl, Nrxn2, Pcdhga1, Pcdhga2, Pcdhga3, Pcdhga5, Pcdhga7, Pcdhga8, Pirt, Ppp1r7, Rbm20, Robo1, Scn5a, Shank3, Snapc1, Sorcs2, St6galnac3, Tanc1, Tenm2, Wdr72 (PMID 28962528)

Doxorubicin results in increased secretion of protein:
- Afm, Ahsg, Alb, Ambp, B2m, C3, Ces1c, Clu, Cp, Cst3, Gc, Gsta1, Havcr1, Hp, Hpx, Igg-2a, Lcn2, Kng2, Mug1, Orm1, Plg, Rup2, Serpina1, Sod1, Tf, Ttr (PMID 28885000)
- Faslg, Tnf, Tnfsf10 (PMID 15703961)
- Ltbp1, Tgfb1 (PMID 7603044)
- Tnni3, Tnnt2 (PMID 30588110)
- Il1b (PMID 38395252)
- Il6 (PMID 30885636)

Doxorubicin results in increased activity of protein:
- CASP10, Casp2, CASP5, Casp6 (PMID 19801490)
- Ada, Xdh (PMID 12965118)
- Casp8, Casp9 (PMID 15799720)
- Cat, Mpo (PMID 14745846)
- Ckm, Got1 (PMID 34343525)
- Mmp2, Mmp9 (PMID 16213474)
- Ace (PMID 25673179)
- Casp3 (PMID 12379319)
- Casp7 (PMID 27255381)
- Cdk2 (PMID 15124910)
- Cs (PMID 14568902)
- Gpt (PMID 31100273)
- Hmgcr (PMID 34605098)
- Ldha (PMID 30636491)
- Ptgs2 (PMID 11518732)
- Sod1 (PMID 1940584)

Doxorubicin results in increased phosphorylation of protein:
- Mlkl, Ripk1, Ripk3 (PMID 35843304)
- Bad, Bid (PMID 18845810)
- Akt1 (PMID 15613977)
- Chuk (PMID 30588110)
- Dnm1l (PMID 30831132)
- Foxo1 (PMID 32075913)
- Mapk1 (PMID 17384285)
- Mapk14 (PMID 15767673)
- Mapk3 (PMID 17384286)
- Mapk8 (PMID 15623433)
- Mapk9 (PMID 16213474)
- Mre11 (PMID 29913208)
- Mtor (PMID 32525084)
- Pln (PMID 20668052)
- Prkcb (PMID 26318906)
- Rela (PMID 29087013)
- Rps6kb1 (PMID 27666003)
- Tp53 (PMID 32652078)
- Yap1 (PMID 35093381)

Doxorubicin affects the expression of mRNA:
- Btg2, Ccnd1, Cdkn1a, Gsta3, Id2, Lbp, Nos2, Nqo1, Sod2, Thra (PMID 12187937)
- Bax, Bcl2 (PMID 24742701)
- Hes1, Hey1 (PMID 31307187)
- Esr1 (PMID 32810592)
- Hspb3 (PMID 30261314)
- Klf5 (PMID 36805482)
- Mmp2 (PMID 19801496)
- Napsa (PMID 12501893)
- Rps6kb1 (PMID 28099878)

Doxorubicin results in decreased phosphorylation of protein:
- Eif4ebp1, Eif4g1, Mtor, Rps6, Rps6kb2 (PMID 19801490)
- Akt2, Akt3 (PMID 37739323)
- Mapk1, Mapk3 (PMID 30928397)
- Nfe2l2, Prkaa1 (PMID 37499777)
- Akt1 (PMID 18379782)
- Bad (PMID 27087047)
- Foxo3 (PMID 23639627)
- Nphs1 (PMID 19293598)
- Pten (PMID 32691977)
- Ptk2 (PMID 16825486)
- Tnni3 (PMID 18031568)

Doxorubicin results in decreased activity of protein:
- Aco2 (PMID 15792986)
- Alpl (PMID 32810592)
- Cat (PMID 10755708)
- mt-Co1 (PMID 14568902)
- Ctsb (PMID 38964637)
- Ctsd (PMID 12841641)
- Gpx1 (PMID 30636491)
- Gsr (PMID 16405037)
- Gsta5 (PMID 35987278)
- Hsd11b2 (PMID 11981059)
- Hsd17b3 (PMID 24593989)
- Ireb2 (PMID 11731422)
- Nfat5 (PMID 17105721)
- Nfe2l2 (PMID 25268985)
- Nppa (PMID 8318687)
- Sod1 (PMID 17007740)
- Sod2 (PMID 17582587)

Doxorubicin affects the expression of protein:
- Casp3, Hk2, Klf5, Slc2a1, Slc2a4 (PMID 36805482)
- Aqp2, Bax (PMID 31100273)
- G6pd, Gsr (PMID 15909818)
- Bcl2 (PMID 32652078)
- Igf1 (PMID 8792405)
- Mmp2 (PMID 19801496)
- Nfe2l2 (PMID 39043266)
- Nphs1 (PMID 12386277)
- Nppa (PMID 1533234)
- Tnf (PMID 11244311)

Doxorubicin affects the localization of protein:
- Actn4 (PMID 16636307)
- Ankrd1 (PMID 22532871)
- Bax (PMID 19184017)
- Ckmt2 (PMID 17935690)
- Cycs (PMID 16687611)
- Hax1 (PMID 31570982)
- Map1lc3a (PMID 35764897)
- Nfat5 (PMID 17105721)
- Nfatc3 (PMID 15799720)
- Nfe2l2 (PMID 30928397)
- Tfeb (PMID 38964637)

Doxorubicin results in increased expression of protein modified form:
- Faslg, Ripk1, Tp53 (PMID 34713381)
- Agt (PMID 10515446)
- Casp3 (PMID 24480152)
- Casp9 (PMID 30009776)
- H2ax (PMID 24902966)
- Nfkbia (PMID 30588110)
- Nppb (PMID 34015281)
- Parp1 (PMID 29966675)
- Rela (PMID 35843304)

Doxorubicin results in decreased secretion of protein:
- AMY2, Dnase1, Egf, Ggt1, Klk9, Mxra8, Sod1 (PMID 28885000)

Doxorubicin results in increased cleavage of protein:
- Casp1 (PMID 39426736)
- Casp3 (PMID 15703961)
- Casp8 (PMID 12107157)
- Casp9 (PMID 18775851)
- Notch1 (PMID 31307187)
- Parp1 (PMID 16687611)
- Prkcd (PMID 22015447)

Doxorubicin results in increased expression of:
- Mir192, Mir210, Mir223, Mir34c (PMID 33367795)
- Casp3, Tgfb1, Tnf (PMID 24939721)

Doxorubicin affects the activity of protein:
- ABCB1, Atp2a1 (PMID 15937726)
- Ace (PMID 8303709)
- Aco1 (PMID 11731422)
- Cat (PMID 16325981)

Doxorubicin results in increased expression of protein alternative form:
- Cdkn2a (PMID 24902966)
- Nppb (PMID 35152301)
- Nrg1 (PMID 17308081)

Doxorubicin results in increased degradation of protein:
- Ep300 (PMID 11073966)
- Keap1 (PMID 24211725)
- Ttn (PMID 22532871)

Doxorubicin results in increased localization of protein:
- Bax (PMID 19139834)
- Rela (PMID 17671096)

Doxorubicin affects the localization of protein modified form:
- Foxo3, Shc1 (PMID 26318906)

Doxorubicin results in increased localization of protein modified form:
- Mapk1, Mapk3 (PMID 18775851)

Doxorubicin results in decreased ubiquitination of protein:
- Bcl2l1 (PMID 12967636)

Doxorubicin results in decreased stability of protein:
- Ckmt2 (PMID 15764680)

Doxorubicin affects the expression of mRNA alternative form:
- Fgfr2 (PMID 15065023)

Doxorubicin results in increased lipidation of protein:
- Map1lc3b (PMID 38964637)

Doxorubicin results in increased ubiquitination of protein:
- Nfe2l2 (PMID 39089415)

Doxorubicin results in decreased expression of:
- Nphs1 (PMID 12012391)

Doxorubicin results in increased transport of protein:
- Tnnt2 (PMID 10561281)

Doxorubicin results in increased acetylation of protein:
- Tp53 (PMID 34713381)

Interactions in context:
- ABCB1 protein results in decreased susceptibility to Doxorubicin (PMID 11455017)
- ABCB1 protein results in increased secretion of Doxorubicin (PMID 15937726)
- Tamoxifen affects the reaction [ABCB1 protein results in increased secretion of Doxorubicin] (PMID 15937726)
- Tamoxifen inhibits the reaction [Doxorubicin affects the activity of ABCB1 protein] (PMID 15937726)
- ABCC1 protein results in decreased susceptibility to Doxorubicin (PMID 11455017)
- ABCC2 protein results in decreased susceptibility to Doxorubicin (PMID 11455017)
- SIRT6 protein inhibits the reaction [Doxorubicin results in decreased expression of ACADL mRNA] (PMID 38395252)
- SIRT6 protein inhibits the reaction [Doxorubicin results in decreased expression of ACADM mRNA] (PMID 38395252)
- ACE2 protein results in decreased susceptibility to Doxorubicin (PMID 28445944)
- Doxorubicin results in increased expression of and results in increased phosphorylation of ACSL4 protein (PMID 38984448)
- Melatonin inhibits the reaction [Doxorubicin results in increased expression of ACSL4 protein] (PMID 35093381)
- protosappanin A inhibits the reaction [Doxorubicin results in increased expression of ACSL4 protein] (PMID 38984448)
- protosappanin A inhibits the reaction [Doxorubicin results in increased expression of and results in increased phosphorylation of ACSL4 protein] (PMID 38984448)
- Verteporfin inhibits the reaction [Melatonin inhibits the reaction [Doxorubicin results in increased expression of ACSL4 protein]] (PMID 35093381)
- YAP1 protein affects the reaction [Melatonin inhibits the reaction [Doxorubicin results in increased expression of ACSL4 protein]] (PMID 35093381)
- benazepril inhibits the reaction [Doxorubicin results in increased expression of ACTA2 mRNA] (PMID 20493835)
- Betaine inhibits the reaction [Doxorubicin results in increased expression of ACTA2 mRNA] (PMID 37840533, 38651543)
- Proanthocyanidins inhibits the reaction [Doxorubicin results in increased expression of ACTA2 protein] (PMID 33484087)
- Tretinoin inhibits the reaction [Doxorubicin results in increased expression of ACTA2 mRNA] (PMID 20493835)
- erdosteine inhibits the reaction [Doxorubicin results in increased activity of ADA protein] (PMID 12965118)
- GRK2 promotes the reaction [Doxorubicin results in decreased expression of ADH1 protein] (PMID 39914624)
- chloroquine diphosphate promotes the reaction [Doxorubicin inhibits the reaction [Thioacetamide results in increased expression of AFP protein]] (PMID 29133031)
- Doxorubicin inhibits the reaction [Thioacetamide results in increased expression of AFP protein] (PMID 29133031)
- Doxorubicin promotes the reaction [chloroquine diphosphate inhibits the reaction [Thioacetamide results in increased expression of AFP protein]] (PMID 29133031)
- benazepril inhibits the reaction [Doxorubicin results in increased expression of AGT protein modified form] (PMID 10515446)
- wulingsan inhibits the reaction [Doxorubicin results in increased expression of AGT protein] (PMID 17061561, 18215452)
- benazepril inhibits the reaction [Doxorubicin results in increased expression of AGTR1 protein] (PMID 15157388)
- [Cilazapril co-treated with Losartan] promotes the reaction [Doxorubicin results in increased expression of AGTR1 mRNA] (PMID 15331931)
- Cilazapril promotes the reaction [Doxorubicin results in increased expression of AGTR1 mRNA] (PMID 15331931)
- Losartan inhibits the reaction [Doxorubicin results in increased expression of AGTR1 mRNA] (PMID 15331931)
- Losartan inhibits the reaction [Doxorubicin results in increased expression of AGTR1 protein] (PMID 15157388)
- Cilazapril inhibits the reaction [Doxorubicin results in decreased expression of AGTR2 mRNA] (PMID 15331931)
- [Losartan co-treated with Cilazapril] inhibits the reaction [Doxorubicin results in decreased expression of AGTR2 mRNA] (PMID 15331931)
- Losartan inhibits the reaction [Doxorubicin results in decreased expression of AGTR2 mRNA] (PMID 15331931)
- 2-(4-morpholinyl)-8-phenyl-4H-1-benzopyran-4-one inhibits the reaction [wendan inhibits the reaction [Doxorubicin results in decreased phosphorylation of AKT1 protein]] (PMID 37217155)
- AKT1 protein inhibits the reaction [Doxorubicin results in increased expression of FBXO32 mRNA] (PMID 18346979)
- AKT1 protein promotes the reaction [NRG1 protein inhibits the reaction [Doxorubicin results in decreased expression of TNNI3 protein]] (PMID 19801490)
- AKT1 protein promotes the reaction [NRG1 protein inhibits the reaction [Doxorubicin results in decreased expression of TNNT2 protein]] (PMID 19801490)
- Canagliflozin inhibits the reaction [Doxorubicin results in increased phosphorylation of AKT1 protein] (PMID 39631538)
- coenzyme Q10 inhibits the reaction [Doxorubicin results in decreased phosphorylation of AKT1 protein] (PMID 27087047)
- corilagin inhibits the reaction [Doxorubicin results in increased expression of AKT1 protein] (PMID 34369273, 34605098)
- dihydrolipoamide inhibits the reaction [Doxorubicin results in increased phosphorylation of AKT1 protein] (PMID 15613977)
- Doxorubicin results in increased phosphorylation of and results in increased activity of AKT1 protein (PMID 16825486)
- Everolimus inhibits the reaction [Doxorubicin results in decreased phosphorylation of AKT1 protein] (PMID 37739323)
- Glycyrrhizic Acid inhibits the reaction [Doxorubicin results in increased phosphorylation of AKT1 protein] (PMID 32525084)
- H 2545 inhibits the reaction [Doxorubicin results in increased phosphorylation of AKT1 protein] (PMID 15613977)
- MK 2206 inhibits the reaction [Everolimus inhibits the reaction [Doxorubicin results in decreased phosphorylation of AKT1 protein]] (PMID 37739323)
- OTUD7B protein inhibits the reaction [Doxorubicin results in decreased phosphorylation of AKT1 protein] (PMID 36639017)
- plumbagin inhibits the reaction [Doxorubicin results in increased phosphorylation of AKT1 protein] (PMID 32691977)
- SIRT4 protein inhibits the reaction [Doxorubicin results in decreased phosphorylation of AKT1 protein] (PMID 35134463)
- wendan inhibits the reaction [Doxorubicin results in decreased phosphorylation of AKT1 protein] (PMID 37217155)
- Wortmannin inhibits the reaction [Doxorubicin results in increased phosphorylation of and results in increased activity of AKT1 protein] (PMID 16825486)
- Everolimus inhibits the reaction [Doxorubicin results in decreased phosphorylation of AKT2 protein] (PMID 37739323)
- MK 2206 inhibits the reaction [Everolimus inhibits the reaction [Doxorubicin results in decreased phosphorylation of AKT2 protein]] (PMID 37739323)
- Everolimus inhibits the reaction [Doxorubicin results in decreased phosphorylation of AKT3 protein] (PMID 37739323)
- MK 2206 inhibits the reaction [Everolimus inhibits the reaction [Doxorubicin results in decreased phosphorylation of AKT3 protein]] (PMID 37739323)
- Betaine inhibits the reaction [Doxorubicin results in decreased expression of ALB protein] (PMID 37840533)
- Doxorubicin inhibits the reaction [Thioacetamide results in decreased expression of ALB protein] (PMID 29133031)
- Doxorubicin promotes the reaction [chloroquine diphosphate inhibits the reaction [Thioacetamide results in decreased expression of ALB protein]] (PMID 29133031)
- Doxorubicin results in increased expression of and results in increased secretion of ALB protein (PMID 19558898)
- Glycyrrhizic Acid inhibits the reaction [Doxorubicin results in increased expression of and results in increased secretion of ALB protein] (PMID 19558898)
- Melatonin inhibits the reaction [Doxorubicin results in decreased expression of ALB protein] (PMID 16652224)
- pimagedine inhibits the reaction [Doxorubicin results in increased expression of ALB protein] (PMID 22287321)
- Quercetin inhibits the reaction [Doxorubicin results in decreased activity of ALPL protein] (PMID 32810592)
- Vitamin E inhibits the reaction [Doxorubicin results in decreased activity of ALPL protein] (PMID 32810592)
- 3,8-dihydroxy-6H-dibenzo(b,d)pyran-6-one inhibits the reaction [Doxorubicin results in decreased expression of AMBRA1 protein] (PMID 39725191)
- AMBRA1 protein affects the reaction [3,8-dihydroxy-6H-dibenzo(b,d)pyran-6-one inhibits the reaction [Doxorubicin results in decreased expression of PINK1 protein]] (PMID 39725191)
- AMBRA1 protein affects the reaction [3,8-dihydroxy-6H-dibenzo(b,d)pyran-6-one inhibits the reaction [Doxorubicin results in decreased expression of PRKN protein]] (PMID 39725191)
- AMBRA1 protein affects the reaction [3,8-dihydroxy-6H-dibenzo(b,d)pyran-6-one inhibits the reaction [Doxorubicin results in increased expression of SQSTM1 protein]] (PMID 39725191)
- bardoxolone methyl affects the reaction [AMBRA1 protein affects the reaction [3,8-dihydroxy-6H-dibenzo(b,d)pyran-6-one inhibits the reaction [Doxorubicin results in decreased expression of PINK1 protein]]] (PMID 39725191)
- bardoxolone methyl affects the reaction [AMBRA1 protein affects the reaction [3,8-dihydroxy-6H-dibenzo(b,d)pyran-6-one inhibits the reaction [Doxorubicin results in decreased expression of PRKN protein]]] (PMID 39725191)
- bardoxolone methyl affects the reaction [AMBRA1 protein affects the reaction [3,8-dihydroxy-6H-dibenzo(b,d)pyran-6-one inhibits the reaction [Doxorubicin results in increased expression of SQSTM1 protein]]] (PMID 39725191)
- LONP1 protein affects the reaction [AMBRA1 protein affects the reaction [3,8-dihydroxy-6H-dibenzo(b,d)pyran-6-one inhibits the reaction [Doxorubicin results in decreased expression of PINK1 protein]]] (PMID 39725191)
- LONP1 protein affects the reaction [AMBRA1 protein affects the reaction [3,8-dihydroxy-6H-dibenzo(b,d)pyran-6-one inhibits the reaction [Doxorubicin results in decreased expression of PRKN protein]]] (PMID 39725191)
- LONP1 protein affects the reaction [AMBRA1 protein affects the reaction [3,8-dihydroxy-6H-dibenzo(b,d)pyran-6-one inhibits the reaction [Doxorubicin results in increased expression of SQSTM1 protein]]] (PMID 39725191)
- THPO protein inhibits the reaction [Doxorubicin results in increased expression of ANXA5 protein] (PMID 16651473)
- Propofol inhibits the reaction [Doxorubicin results in increased expression of APAF1 protein] (PMID 22015447)
- Doxorubicin results in decreased expression of and results in increased localization of AQP2 protein (PMID 9573539)
- morin inhibits the reaction [Doxorubicin affects the expression of AQP2 protein] (PMID 31100273)
- sacubitril and valsartan sodium hydrate drug combination inhibits the reaction [Doxorubicin results in increased expression of ATF4 protein] (PMID 35152301)
- sacubitril and valsartan sodium hydrate drug combination inhibits the reaction [Doxorubicin results in increased expression of ATF6 protein] (PMID 35152301)
- [4-(((4-carboxybutyl) (2- (5-fluoro-2-((4'-(trifluoromethyl) biphenyl-4-yl)methoxy)phenyl)ethyl) amino)methyl)benzoic acid co-treated with Doxorubicin] results in increased expression of ATG5 protein (PMID 32652078)
- dapagliflozin inhibits the reaction [Doxorubicin results in increased expression of ATG5 mRNA] (PMID 38997059)
- hesperetin inhibits the reaction [Doxorubicin results in decreased expression of ATG5 mRNA] (PMID 34933056)
- OTUD7B protein inhibits the reaction [Doxorubicin results in increased expression of ATG5 protein] (PMID 36639017)
- puag-haad inhibits the reaction [Doxorubicin results in increased expression of ATG5 mRNA] (PMID 38997059)
- Sirolimus inhibits the reaction [OTUD7B protein inhibits the reaction [Doxorubicin results in increased expression of ATG5 protein]] (PMID 36639017)
- Vitamin E inhibits the reaction [Doxorubicin results in increased expression of ATG5 mRNA] (PMID 38997059)
- [Poly(ADP-ribose) Polymerase Inhibitors co-treated with Doxorubicin] results in increased phosphorylation of ATM protein (PMID 29913208)
- Tamoxifen inhibits the reaction [Doxorubicin affects the activity of ATP2A1 protein] (PMID 15937726)
- 2-(2-amino-3-methoxyphenyl)-4H-1-benzopyran-4-one inhibits the reaction [Doxorubicin results in decreased expression of ATP2A2 mRNA] (PMID 10625299)
- Acetylcysteine inhibits the reaction [Doxorubicin results in decreased expression of ATP2A2 mRNA] (PMID 10625299)
- Doxorubicin promotes the reaction [EGR1 protein binds to ATP2A2 promoter] (PMID 10625299)
- Drugs, Chinese Herbal inhibits the reaction [Doxorubicin results in decreased expression of ATP2A2 mRNA] (PMID 19606512)
- Drugs, Chinese Herbal inhibits the reaction [Doxorubicin results in decreased expression of ATP2A2 protein] (PMID 19606512)
- EGR1 gene affects the reaction [Doxorubicin results in decreased expression of ATP2A2 mRNA] (PMID 10625299)
- NRG1 protein alternative form inhibits the reaction [Doxorubicin results in decreased expression of ATP2A2 protein] (PMID 17005195)
- Razoxane inhibits the reaction [Doxorubicin results in decreased expression of ATP2A2 mRNA] (PMID 19915844)
- dehydroandrographolide inhibits the reaction [Doxorubicin results in decreased expression of ATP6V1D mRNA] (PMID 38964637)
- dehydroandrographolide inhibits the reaction [Doxorubicin results in decreased expression of ATP6V1H mRNA] (PMID 38964637)
- Fungal Polysaccharides inhibits the reaction [Doxorubicin results in increased expression of ATRX mRNA] (PMID 27181935)
- cyclo(Trp-Asp-Pro-Val-Leu) inhibits the reaction [Doxorubicin results in increased expression of AVP protein] (PMID 18516097)
